EC 4.1.1.22: histidine decarboxylase (BRENDA) (part 3 of 5)
Reaction: L-histidine = histamine + CO2

Protein in Mus musculus: studied in [Aures 1971, Martin 1986, Yamamoto 1993, Kinoshita 1998, Ohmori 1990, Watabe 1992, Hirasawa 2001, Ayada 2003, Yamaguchi 2000, Safina 2002, Tanaka 2004, Fogel 2005, Furuta 2006, Suzuki 2009, Zhao 2008, Szebeni 2008, Beghdadi 2008, Leite-de-Moraes 2009, Davis 2011, Funayama 2010, Krusong 2011, Pino-Angeles 2010]; Hdc (P23738) (virgin female) [Wagner 2004]; strain C57BL/6 resistant to infection by Leishmania major, and strain BALB/c susceptible to infection with Leishmania major [Pos 2004]; male BALB/c mice [Shoji 2006]; wild-type BALB/c mice, mast cell-deficient W/W v mice, and IL-1-KO BALB/c mice, deficient in both Iinterleukin-1alpha and interleukin-1beta [Deng 2007]; BDF1 mice [Furuta 2007]; Hdc (Q7TMW5) [Okigami 2006]; Hdc (P23738) [Pessler 2008, Ayada 2017]
Natural substrates and products in Mus musculus: L-histidine -> histamine + CO2 [Hirasawa 2001, Ayada 2003, Yamaguchi 2000, Safina 2002, Shoji 2006, Furuta 2006, Okigami 2006, Ayada 2017]; mast cells are known to produce histamine through a difference mechanism than HDC induction [Shoji 2006]; L-histidine -> histamine + CO2 (HDC induction may contribute to the replenishment of the reduced pool of mast cell histamine in the anaphylactic period) [Deng 2007]; L-histidine -> histamine + CO2 (HDC is the rate-limiting enzyme for histamine synthesis) [Furuta 2007]
Substrates and products in Mus musculus: L-His -> Histamine + CO2 [Aures 1971, Martin 1986, Yamamoto 1993, Kinoshita 1998, Ohmori 1990, Watabe 1992]; L-histidine -> histamine + CO2 [Deng 2007, Furuta 2007, Pessler 2008, Suzuki 2009, Zhao 2008, Szebeni 2008, Beghdadi 2008, Leite-de-Moraes 2009, Krusong 2011, Pino-Angeles 2010]; L-histidine -> histamine + CO2 (structure-function relationship, molecular modeling, overview) [Okigami 2006]
Cofactors in Mus musculus: pyridoxal 5'-phosphate [Shoji 2006, Furuta 2006, Deng 2007, Furuta 2007, Pessler 2008, Suzuki 2009, Zhao 2008, Szebeni 2008, Beghdadi 2008, Leite-de-Moraes 2009, Pino-Angeles 2010]; pyridoxal 5'-phosphate (dependent on, binding structure involving a Schiff base, overview) [Okigami 2006]
Activators (+) in Mus musculus: intraperitoneal or oral administration of aspirin, dexamethasone or indomethacin elevates histidine decarboxylase activity in the stomach [Ayada 2003]; lipopolysaccharide (excreted from Escherichia coli after oral infection, stimulates the enzyme in dental pulp and gingiva, tissue-specific effects, oveview) [Shoji 2006]; antigen challenge induces HDC in both mast cell-dependent and mast cell-independent ways at a postanaphylactic time in the liver, lung, spleen, and ears, enzyme activity is increased in atissue-dependent manner after sensitization of wild-type mice by ovalbumin, overview [Deng 2007]; Butyrate (highly activating for the wild-type enzyme) [Furuta 2007]; monosodium urate (monosodium urate crystals injected into the air pouch lead to a highly upregulated mRNA level of HDC) [Pessler 2008]; C/EBPbeta (essential for the HDC induction) [Suzuki 2009]
Inhibitors (-) in Mus musculus: Shoyuflavones (isolated from soy sauce) [Kinoshita 1998]; knockdown of the transcription factor C/EBPbeta by dehydroxymethylepoxyquinomicin reduces the HDC expression in lipopolysaccharide-treated cells [Suzuki 2009]; alpha-Fluoromethylhistidine [Pino-Angeles 2010]; Histidine methyl ester [Pino-Angeles 2010]
KM in Mus musculus: 0.26 mM for L-His [Ohmori 1990]; 0.29 mM for L-His [Watabe 1992]
Specific activity in Mus musculus: 166 µmol/min/mg [Martin 1986]; 0.8 µmol/min/mg [Ohmori 1990]; 0.75 µmol/min/mg [Watabe 1992]; tissue-specific activity induced by lipopolysaccharide, overview [Shoji 2006]
Function in Mus musculus: physiological function (the enzyme and its product, histamine, are involved in multiple inflammatory diseases, atherosclerosis, some neurological and neuroendocrine diseases, osteroporosis, fertility, and several types of neoplasia) [Pino-Angeles 2010]
Expression in Mus musculus: up-regulated (histidine decarboxylase expression is 2fold higher in the B16F10 melanoma cells as compared to non-cancerous Melan-A cells) [Davis 2011]; up-regulated (intravenous injection of Toll-like receptor (TLR)-4-agonistic synthetic lipid A definitely induces HDC activity in the liver, spleen, and lungs, especially the lungs, in mice (maximum activity is induced after about 3 h). The TLR2/6 agonistic synthetic diacyl-type lipopeptide FSL-1 and TLR3-agonistic poly I:C are also effective in inducing HDC, while the NOD2-agonistic synthetic muramyldipeptide (5 mg/kg) and NOD1-agonistic synthetic FK156 (D-lactyl-L-Ala-gamma-D-Glu-meso-DAP-Gly, 0.01-0.1 mg/kg), and FK565 (heptanoyl-g-D-Glu-meso-DAP-D-Ala, 0.5 mg/kg) exhibit only weak activities in this respect. Mice primed with intravenous injection of NOD1 or NOD2 agonists produce higher HDC activity following the 4-6 h later intravenous challenge with the above TLR agonists) [Funayama 2010]; up-regulated (induction of the histamine-forming enzyme histidine decarboxylase in skeletal muscles by prolonged muscular work, interleukin-1beta (IL-1beta) and TNF-alpha may cooperatively mediate this induction. IL-1beta increases HDC activity in all the muscles tested (masseter, pectoralis, and quadriceps femoris). HDC activity in these tissues peaks at around 5 h after the injection of IL-1beta (10 ng/g), injection of TNF-alpha (100 ng/g) also increases HDC activity in all of these muscles) [Ayada 2017]
Localisation in Mus musculus: acrosome (acrosomes of spermatids and spermatozoa) [Safina 2002]; granules of elicited mouse polymorphonuclear leukocytes. Histamine is synthesized by the enzyme attached to the granule membrane of polymorphonuclear leukocytes [Tanaka 2004]; endoplasmic reticulum membrane (N-terminal membrane localization of the precursor 74-kDa form of the enzyme, which has neither an amino terminal signal sequence nor a hydrophobic membrane anchor, but a large C-terminal cytosolic portion, overview) [Furuta 2006]
Source tissue in Mus musculus: gastric mucosa [Aures 1971, Watabe 1992]; mastocytoma cell [Aures 1971, Yamamoto 1993, Furuta 2007]; kidney [Martin 1986]; mastocytoma cell (P-815 cells) [Kinoshita 1998, Ohmori 1990]; mammary gland (pregnancy associated elevation of histidine decarboxylase activity is successfully affected by enzyme antisense oligonucleotide treatment, inducing short-term histamine deficiency) [Wagner 2004]; polymorphonuclear leukocyte (histidine decarboxylase is induced upon infiltration of polymorphonuclear leukocytes into mouse peritoneal cavity. Histamine is synthesized by the enzyme attached to the granule membrane of polymorphonuclear leukocytes) [Tanaka 2004]; lymph node (in the acute phase of infection of mice infected with Leishmania major, detected in both strains the resistant C57BL/6 and the susceptible BALB/c. Only susceptible mice known to be unable to control parasite dissemination show induction of histidine decarboxylase in their distant periaortic lymph nodes as well. During the chronic phase of infection only the heavily parasitized organs of BALB/c mice show high expression of histidine decarboxylase gene) [Pos 2004]; mast cell (during the chronic phase of infection elevated levels of histidine decarboxylase, possibly of mast cell origin, are associated with Th2-dominated responses and serious disease development) [Pos 2004]; kidney (hypertrophic and hyperplastic, Increase in histidine decarboxylase activity in regenerative growth of renal epithelium can result from activation of translation or increased half-life, i.e. slower degradation of the enzyme protein, or both) [Fogel 2005]; dental pulp [Shoji 2006]; ear (ear skin) [Shoji 2006]; gingiva [Shoji 2006]; liver [Shoji 2006, Deng 2007, Funayama 2010]; skin (ear skin) [Shoji 2006]; ear [Deng 2007]; lung [Deng 2007, Funayama 2010]; spleen [Deng 2007, Funayama 2010]; P-815 cell (peritoneal cavity) [Furuta 2007]; air pouch [Pessler 2008]; macrophage [Suzuki 2009]; RAW-264.7 cell [Suzuki 2009]; enterochromaffin-like cell [Zhao 2008]; natural killer cell [Leite-de-Moraes 2009]; T-lymphocyte [Leite-de-Moraes 2009]; B16-F10 cell [Davis 2011]; melan-a cell [Davis 2011]; cerebellum [Krusong 2011]; cerebral cortex [Krusong 2011]; corpus striatum (high levels of HDC protein are also found in the striatum) [Krusong 2011]; hippocampus [Krusong 2011]; hypothalamus (HDC mRNA is highly expressed in the posterior hypothalamus) [Krusong 2011]; endomysium [Ayada 2017]; masseter [Ayada 2017]
Source tissue in Mus musculus: immunostaining of HDC in murine skeletal muscle tissues, overview [Ayada 2017]; pectoral muscle [Ayada 2017]; quadriceps (quadriceps femoris) [Ayada 2017]; skeletal muscle (masseter, pectoralis, and quadriceps femoris, in cells in the endomysium and around blood vessels, and also in some muscle fibers) [Ayada 2017]
Post-translational modification in Mus musculus: proteolytic modification (the 74000 Da precursor form is converted into the mature 53000 Da form) [Tanaka 2004]; proteolytic modification (post-translational cleavage by caspase-9 in a mouse mastocytoma P-815, residues D547-D551 and D517-K527 are important, overview) [Furuta 2007]
Variants in Mus musculus: C552A (site-directed mutagenesis, the mutant shows similar cleavage by caspase-9 as the wild-type enzyme) [Furuta 2007]; D517A (site-directed mutagenesis, the mutant shows reduced cleavage by caspase-9 compared to the wild-type enzyme) [Furuta 2007]; D518A (site-directed mutagenesis, the mutant shows reduced cleavage by caspase-9 compared to the wild-type enzyme) [Furuta 2007]; D518A/D550A/D551A (site-directed mutagenesis, the mutant shows highly reduced activation by butyrate compared to the wild-type enzyme) [Furuta 2007]; D547A (site-directed mutagenesis, the mutant shows reduced cleavage by caspase-9 compared to the wild-type enzyme) [Furuta 2007]; D547A/P548A/F549A (site-directed mutagenesis, the mutant shows highly reduced cleavage by caspase-9 compared to the wild-type enzyme) [Furuta 2007]; D550A (site-directed mutagenesis, the mutant shows reduced cleavage by caspase-9 compared to the wild-type enzyme) [Furuta 2007]; D550A/D551A (site-directed mutagenesis, the mutant shows highly reduced cleavage by caspase-9 compared to the wild-type enzyme) [Furuta 2007]; D550A/D551A/C552A (site-directed mutagenesis, the mutant shows highly reduced cleavage by caspase-9 compared to the wild-type enzyme) [Furuta 2007]; D551A (site-directed mutagenesis, the mutant shows reduced cleavage by caspase-9 compared to the wild-type enzyme) [Furuta 2007]; F549A (site-directed mutagenesis, the mutant shows reduced cleavage by caspase-9 compared to the wild-type enzyme) [Furuta 2007]; I525A (site-directed mutagenesis, the mutant shows reduced cleavage by caspase-9 compared to the wild-type enzyme) [Furuta 2007]; K524A (site-directed mutagenesis, the mutant shows reduced cleavage by caspase-9 compared to the wild-type enzyme) [Furuta 2007]; K527A (site-directed mutagenesis, the mutant shows reduced cleavage by caspase-9 compared to the wild-type enzyme) [Furuta 2007]; construction of deletion mutants with altered activation by butyrate and cleavage by caspase-9, overview [Furuta 2007]; P519A (site-directed mutagenesis, the mutant shows reduced cleavage by caspase-9 compared to the wild-type enzyme) [Furuta 2007]; P548A (site-directed mutagenesis, the mutant shows reduced cleavage by caspase-9 compared to the wild-type enzyme) [Furuta 2007]; Q521A (site-directed mutagenesis, the mutant shows similar cleavage by caspase-9 as the wild-type enzyme) [Furuta 2007]; R523A (site-directed mutagenesis, the mutant shows reduced cleavage by caspase-9 compared to the wild-type enzyme) [Furuta 2007]
Variants in Mus musculus: T544A/M545A/P546A (site-directed mutagenesis, the mutant shows highly reduced cleavage by caspase-9 compared to the wild-type enzyme) [Furuta 2007]
Subunits in Mus musculus: dimer (2 * 55000, SDS-PAGE) [Martin 1986]; dimer (2 * 53000, SDS-PAGE) [Ohmori 1990]; dimer (2 * 54000, SDS-PAGE) [Watabe 1992]; dimer (2 * 53000, SDS-PAGE, 2 * 74000, recombinant 5'-3fold FLAG-tagged and 3'-HA-tagged enzyme, SDS-PAGE) [Furuta 2007]; structure-function relationship, molecular modeling, overview [Okigami 2006]; x * 54000, processed HDC protein, SDS-PAGE [Krusong 2011]; dimer [Pino-Angeles 2010]
Molecular weight in Mus musculus: 55000 Da (2 * 55000, SDS-PAGE) [Martin 1986]; 53000 Da (2 * 53000, SDS-PAGE) [Ohmori 1990]; 110000 Da (gel filtration) [Ohmori 1990]; 115000 Da (native PAGE) [Ohmori 1990]; 54000 Da (2 * 54000, SDS-PAGE) [Watabe 1992]; 100000 Da (gel filtration) [Watabe 1992]; 53000 Da (2 * 53000, SDS-PAGE, 2 * 74000, recombinant 5-3fold FLAG-tagged and 3-HA-tagged enzyme, SDS-PAGE) [Furuta 2007]; 74000 Da (2 * 53000, SDS-PAGE, 2 * 74000, recombinant 5-3fold FLAG-tagged and 3-HA-tagged enzyme, SDS-PAGE) [Furuta 2007]; 54000 Da (x * 54000, processed HDC protein, SDS-PAGE) [Krusong 2011]
pH optimum in Mus musculus: 6.6 [Ohmori 1990]; 6.2 [Watabe 1992]; 6.7 (assay at) [Shoji 2006]; 6.8 (assay at) [Furuta 2007]
pH range in Mus musculus: 6-7.6 (pH 6.0: about 50% of maximal activity, pH 7.6: about 40% of maximal activity) [Ohmori 1990]
Temperature optimum in Mus musculus: 37 °C (assay at) [Shoji 2006, Furuta 2007]
Storage in Mus musculus: -20°C, 50 mM potassium phosphate, pH 6.8, 0.2 mM dithiothreitol, 0.01 mM pyridoxal 5'-phosphate, 2% polyethylene glycol, stable for at least 3 months, even at a low protein concentration, 0.01 mg/ml [Ohmori 1990]; 0°C, 50 mM potassium phosphate, pH 6.8, 0.2 mM dithiothreitol, 0.01 mM pyridoxal 5'-phosphate, 2% polyethylene glycol No. 300, withoout significant loss of enzyme activity after 2 weeks [Watabe 1992]
Cloning in Mus musculus: cDNA encodes a protein of about 74000 Da, expression in Sf9 cells [Yamamoto 1993]; expression in Sf9 insect cells [Safina 2002]; expression in COS-7 cells as Myc- or EGFP-tagged constructs, targeting of the endoplasmic reticulum membranes, subcellular distribution pattern, overview [Furuta 2006]; expression of 5'-3fold FLAG-tagged and 3'-HA-tagged enzyme in 293FT and P-815 cells using a lentiviral expression system [Furuta 2007]; DNA and amino acid sequence analysis and comparison, intron-exon relationships, phylogenetic analysis, overview [Okigami 2006]
Purification in Mus musculus: partially purified 53000 Da HDC [Safina 2002]
Application in Mus musculus: medicine (histamine-mediated signaling contributes to malaria pathogenesis, histidine decarboxylase-deficient mice are highly resistant to severe malaria and display resistance to Plasmodium berghei strains ANKA and NK65) [Beghdadi 2008]; medicine (histidine decarboxylase-deficient mice present a numerical and functional deficit in invariant NK T cells as evidenced by a drastic decrease of IL-4 and IFN-gamma production) [Leite-de-Moraes 2009]
Names used in Mus musculus: HDC [Hirasawa 2001, Ayada 2003, Yamaguchi 2000, Safina 2002, Shoji 2006, Furuta 2006, Deng 2007, Furuta 2007, Okigami 2006, Pessler 2008, Suzuki 2009, Szebeni 2008, Beghdadi 2008, Leite-de-Moraes 2009, Davis 2011, Funayama 2010, Krusong 2011, Pino-Angeles 2010, Ayada 2017]; histamine-forming enzyme [Shoji 2006]

Protein in Morganella morganii: studied in [Tanase 1985, Snell 1986b, Guirard 1987, Vaaler 1989]; hdc (Q83VD9) (strain JCM1672T) [Takahashi 2003]; all strains examined are positive [Wauters 2004]; hdc (Q1JU59) (i.e. Proteus morganii, strain JCM 1672) [Kanki 2007]; hdc (P05034) (i.e. Proteus morganii) [Okigami 2006, Bjornsdottir-Butler 2017]
Natural substrates and products in Morganella morganii: L-histidine -> histamine + CO2 [Takahashi 2003, Okigami 2006, Bjornsdottir-Butler 2017]; L-histidine -> histamine + CO2 (histamine-producing bacteria, such as Morganella morganii, possess histidine decarboxylase, which is responsible for histamine fish poisoning due to to the ingestion of fish containing high levels of histamine produced by the bacteria) [Kanki 2007]
Substrates and products in Morganella morganii: 1-methyl-DL-histidine -> 1-methylhistamine + CO2 [Tanase 1985]; beta-(Pyridyl-2)-Ala -> ? [Tanase 1985]; L-His -> Histamine + CO2 [Tanase 1985, Snell 1986b, Guirard 1987, Vaaler 1989]; Npi-Methylhistidine -> ? [Tanase 1985]; L-histidine -> histamine + CO2 [Kanki 2007]; L-histidine -> histamine + CO2 (structure-function relationship, molecular modeling, overview) [Okigami 2006]
Cofactors in Morganella morganii: pyridoxal 5'-phosphate (the enzyme binds 4 pyridoxal 5'-phosphate per tetramer) [Tanase 1985]; pyridoxal 5'-phosphate [Snell 1986b, Guirard 1987]; pyridoxal 5'-phosphate (dependent on, binding structure involving a Schiff base, overview) [Okigami 2006]
Inhibitors (-) in Morganella morganii: 2-Hydrazino-3-(4-imidazolyl)propionic acid [Tanase 1985, Snell 1986b]; alpha-Fluoromethylhistidine (irreversible) [Tanase 1985]; alpha-Methylhistidine [Tanase 1985, Snell 1986b, Guirard 1987]; dithiothreitol [Tanase 1985, Guirard 1987]; alpha-Fluoromethylhistidine [Snell 1986b, Guirard 1987]; carnosine [Snell 1986b, Guirard 1987]; epsilon-N-Pyridoxyllysine [Snell 1986b]; Imidazoleacetic acid [Snell 1986b]; L-Histidine ethyl ester [Snell 1986b]; L-histidine methyl ester [Snell 1986b]; Urocanic acid [Snell 1986b]; Cyanoborohydride [Guirard 1987]; NaCl [Kanki 2007]
KM in Morganella morganii: 1.2 mM for L-His (pH 6.5-6.7) [Tanase 1985, Snell 1986b]; 5.8 mM for 1-methyl-DL-histidine [Tanase 1985]; 1.1 mM for L-His [Guirard 1987]
Specific activity in Morganella morganii: 147 µmol/min/mg (purified recombinant enzyme) [Kanki 2007]
Variants in Morganella morganii: H231F (mutant enzymes His231Phe and His231Arg are inactive) [Vaaler 1989]; H231N (mutant enzyme His231Asn is 0.2% as active as the wild-type enzyme) [Vaaler 1989]; H231Q (mutant His231Gln is 12% as active as the wild-type enzyme) [Vaaler 1989]; H231R (mutant enzymes His231Phe and His231Arg are inactive) [Vaaler 1989]; K232A (mutant enzyme Lys232Ala is inactive but retains ability to bind both pyridoxal 5'-phosphate and His efficiently) [Vaaler 1989]; none of the four residues Met233, Cys230, Cys239 and Ser322 are essential for activity, altough all replacements reduce the activity of the enzyme significantly [Vaaler 1989]; S229A (mutant Ser229Ala or Ser229Cys are about 7% as active as the wild-type enzyme) [Vaaler 1989]; S229C (mutant Ser229Ala or Ser229Cys are about 7% as active as the wild-type enzyme) [Vaaler 1989]
Subunits in Morganella morganii: tetramer (4 * 43000, SDS-PAGE) [Tanase 1985]; tetramer [Snell 1986b, Guirard 1987]; structure-function relationship, molecular modeling, overview [Okigami 2006]
Molecular weight in Morganella morganii: 43000 Da (4 * 43000, SDS-PAGE) [Tanase 1985]; 113400 Da (gel filtration) [Tanase 1985]; 170000 Da (gel filtration) [Tanase 1985, Snell 1986b]
pH optimum in Morganella morganii: 6.5 [Tanase 1985, Guirard 1987, Kanki 2007]
pH range in Morganella morganii: 4.5-8.5 (abrupt decrease at pH 4.5) [Kanki 2007]
Temperature optimum in Morganella morganii: 40 °C [Kanki 2007]
Temperature range in Morganella morganii: 4-50 °C (50% of maximal activity at 50°C, no activity at 60°C) [Kanki 2007]
Thermal stability in Morganella morganii: 40 °C (not stable beyond 40°C) [Tanase 1985]; 50-60 °C (heat resistance analysis of the enzyme at 50-100°C, and determination of D-value 1.6-4.1 and z-value 19.2 for the Morganella morganii strain, isolated from tuna, at 50-65°C. The enzyme is inactivated at 60°C) [Bjornsdottir-Butler 2017]
Storage in Morganella morganii: -20°C, purified recombinant enzyme, 3 months [Kanki 2007]
Cloning in Morganella morganii: expression in Escherichia coli [Vaaler 1989]; gene hdc, DNA and amino acid sequence determination and analysis [Kanki 2007]; DNA and amino acid sequence analysis and comparison, intron-exon relationships, phylogenetic analysis, overview [Okigami 2006]; gene hdc, recombinant expression of His-tagged enzyme in Escherichia coli [Bjornsdottir-Butler 2017]
Purification in Morganella morganii: recombinant His-tagged enzyme from Escherichia coli by cobalt affinity chromatography [Bjornsdottir-Butler 2017]
Names used in Morganella morganii: HDC [Takahashi 2003, Kanki 2007, Okigami 2006, Bjornsdottir-Butler 2017]

Protein in Lactobacillus sp.: studied in [Yamagata 1979, Hackert 1981, Parks 1985, Chang 1971, Snell 1986a, Coton 1998]; wild-type and and mutant enzyme [Recsei 1982]; wilde-type and mutant enzyme [Vaaler 1982]; hdcA (P00862) (30a) [Schelp 2001]; 30a [Worley 2002]
Natural substrates and products in Lactobacillus sp.: L-histidine -> histamine + CO2 [Schelp 2001, Worley 2002]
Substrates and products in Lactobacillus sp.: L-His -> Histamine + CO2 [Yamagata 1979, Hackert 1981, Parks 1985, Chang 1971, Recsei 1982, Snell 1986a, Coton 1998, Vaaler 1982]; 1-Methylhistidine -> 1-Methylhistamine (very poor substrate) [Chang 1971]; 2-Thiolhistidine -> 1-Thiolhistamine (very poor substrate) [Chang 1971]; 3-Methylhistidine -> 2-Methylhistamine (very poor substrate) [Chang 1971]; beta-(1,2,4-Triazole-3)-Ala -> ? (very poor substrate) [Chang 1971]; beta-(Pyridyl-2)-Ala -> ? (very poor substrate) [Chang 1971]; beta-(Thiazole-2)-Ala -> ? (very poor substrate) [Chang 1971]
Cofactors in Lactobacillus sp.: HDC uses a covalently bound pyruvoyl moiety as cofactor [Worley 2002]
Activators (+) in Lactobacillus sp.: pyruvate (contains several functionally essential pyruvate residues, covalently bound through an amide linkage to a Phe residue of the peptide chain. The free carbonyl group of these pyruvate residues undergoes Schiff base formation with His as part of the catalytic process) [Chang 1971]; SH-groups (wild type and mutant enzyme each contain two SH groups per alpha-chain) [Recsei 1982]; pyruvate (contains a pyruvoyl group at the active centre) [Snell 1986a]; pyruvate [Schelp 2001]
Inhibitors (-) in Lactobacillus sp.: guanidine [Yamagata 1979]; imidazole [Yamagata 1979]; Urocanic acid [Yamagata 1979]; imidazole (competitively inhibited) [Chang 1971]; KCN (non-competitive) [Chang 1971]; PCMB [Chang 1971]
KM in Lactobacillus sp.: 0.7 mM for L-His [Yamagata 1979]; 1.4 mM for L-His (wild-type enzyme) [Recsei 1982]; 35 mM for L-His (mutant enzyme) [Recsei 1982]; 0.3 mM for L-histidine (pH 4.8) [Schelp 2001]; 100 mM for L-histidine (pH 7.0) [Schelp 2001]
Specific activity in Lactobacillus sp.: 69 µmol/min/mg [Chang 1971]
Variants in Lactobacillus sp.: S51A/G58D (mutant enzyme 3 has two amino acid replacements, both in the beta chain: Ser51 is replaced by Ala and Gly58 by Asp. In addition, about 15% of the mutant beta chains contain Met-Ser at the NH2-terminus rather than Ser. These replacements decrease stability of the enzyme and change its pH activity profile, but do not decrease its activity at pH 4.8, its optimum) [Recsei 1982]; S51A/G58D (mutant enzyme Ser51Ala/Gly58Asp shows a significantly increased alpha-helical content and a significant decrease in the isoelectric point of the beta chain, consistent with changes in physical and catalytic properties of the mutant enzyme) [Vaaler 1982]; D53N/D54N (crystal structure of apo-D53N/D54N double mutant and of mutant complexed with the substrate-analog inhibitor histidine methyl ester, crystals are grown at room temperature by hanging-drop vapor diffusion, drops contain 0.005 ml HDC at 12 mg/ml and 0.005 ml of precipitant solution from the well containing 0-15% polyethylene glycol 400, 4-8% polyethylene glycol 4000, 100 mM sodium acetate, pH 4.6, crystals diffract to 3.2 A) [Worley 2002]
Subunits in Lactobacillus sp.: x * 9000 + x * 29700, the larger subunit contains a pyruvate residue [Chang 1971]; a pyruvate-free proenzyme pi-chain, MW: 37000, is converted during activation to a beta-chain, MW 9000, with a carboxy-terminal Ser residue and an alpha-chain, MW: 28000, with a pyruvoyl group blocking the amino-terminus [Recsei 1982]; dodecamer (6 * 24892, alpha, + 6 * 8856, beta, calculation from amino acid sequence) [Snell 1986a]; dodecamer (6 * 28000, alpha, + 6 * 8000, beta, SDS-PAGE) [Snell 1986a]
Molecular weight in Lactobacillus sp.: 208000 Da (equilibrium sedimentation) [Yamagata 1979]; 9000 Da (x * 9000 + x * 29700, the larger subunit contains a pyruvate residue) [Chang 1971]; 29700 Da (x * 9000 + x * 29700, the larger subunit contains a pyruvate residue) [Chang 1971]; 190000 Da [Chang 1971]; 8000 Da (6 * 28000, alpha, + 6 * 8000, beta, SDS-PAGE) [Snell 1986a]; 8856 Da (6 * 24892, alpha, + 6 * 8856, beta, calculation from amino acid sequence) [Snell 1986a]; 24892 Da (6 * 24892, alpha, + 6 * 8856, beta, calculation from amino acid sequence) [Snell 1986a]; 28000 Da (6 * 28000, alpha, + 6 * 8000, beta, SDS-PAGE) [Snell 1986a]
pH optimum in Lactobacillus sp.: 4.8 [Hackert 1981, Coton 1998]; 4.8 (wild-type and mutant enzyme) [Recsei 1982]; 4.8 (HDC is essentially inactive at neutral and alkaline pH and active at low pH, low pH shifts HDC from the inactive, i.e. T-state, to the active, i.e. R-state) [Worley 2002]
Stability in Lactobacillus sp.: inactivated by freezing and thawing [Chang 1971]
Crystal structure in Lactobacillus sp.: crystal structure at 3.0 A resolution [Parks 1985]; crystal structure of active HDC at pH 4.8 at 2.5 A resolution, crystal structure of less active HDC at pH 8.0 at 2.7 A resolution, crystals are grown at room temperatur by hanging-drop vapor diffusion, drops contain 0.004 ml HDC at 12.5 mg/ml, 0.001 ml n-dodecyl-beta-D-maltoside and 0.005 ml precipitant solution from the well containing 25% polyethylene glycol 400, 8% polyethylene glycol 400, 100 mM Tris pH 8.0, and 100 mM sodium acetate, enzyme activity is regulated by pH-induced structural changes [Schelp 2001]
Purification in Lactobacillus sp.: separation of unmodified alpha and beta subunits and for reconstitution of fully active histidine decarboxylase [Yamagata 1979]
Names used in Lactobacillus sp.: HDC [Schelp 2001, Worley 2002]

References:
[Yamagata 1979] Yamagata, S.; Snell, E.E. Histidine decarboxylase from Lactobacillus 30a: reconstitution from separated subunits (1979), Biochemistry, 18, 2964-2967.
[Hackert 1981] Hackert, M.L.; Meador, W.E.; Oliver, R.M.; Salmon, J.B. Crystallization and subunit structure of histidine decarboxylase from Lactobacillus 30a (1981), J. Biol. Chem., 256, 687-690.
[Parks 1985] Parks, E.H.; Ernst, S.R.; Hamlin, R.; Xuong, N.H.; Hackert, M.L. Structure determination of histidine decarboxylase from Lactobacillus 30a at 3.0 A resolution (1985), J. Mol. Biol., 182, 455-465.
[Chang 1971] Chang, G.W.; Snell, E.E. Histidine decarboxylase (Lactobacillus 30a) (1971), Methods Enzymol., 17B, 663-667.
[Aures 1971] Aures, D.; Hakanson, R. Histidine decarboxylase (mammalian) (1971), Methods Enzymol., 17B, 667-677.
[Recsei 1982] Recsei, P.A.; Snell, E.E. Histidine decarboxylase from Lactobacillus 30a. Comparative properties of wild type and mutant proenzymes and their derived enzymes (1982), J. Biol. Chem., 257, 7196-7202.
[Tanase 1985] Tanase, S.; Guirard, B.M.; Snell, E.E. Purification and properties of a pyridoxal 5'-phosphate-dependent histidine decarboxylase from Morganella morganii AM-15 (1985), J. Biol. Chem., 260, 6738-6746.
[Martin 1986] Martin, S.A.M.; Bishop, J.O. Purification and characterization of histidine decarboxylase from mouse kidney (1986), Biochem. J., 234, 349-354.
[Snell 1986a] Snell, E.E. Pyruvoyl-dependent histidine decarboxylase from Lactobacillus 30a: purification and properties (1986), Methods Enzymol., 122, 128-135.
[Snell 1986b] Snell, E.E.; Guirard, B.M. Pyridoxal phosphate-dependent histidine decarboxylase from Morganella AM-15 (1986), Methods Enzymol., 122, 139-143.
[Guirard 1987] Guirard, B.M.; Snell, E.E. Purification and properties of pyridoxal-5'-phosphate-dependent histidine decarboxylase from Klebsiella planticola and Enterobacter aerogenes (1987), J. Bacteriol., 169, 3963-3968.
[Yamamoto 1993] Yamamoto, J.; Fukui, T.; Suzuki, K.; Tanaka, S.; Yatsunami, K.; Ichikawa, A. Expression and characterization of recombinant mouse mastocytoma histidine decarboxylase (1993), Biochim. Biophys. Acta, 1216, 431-40.
[Kinoshita 1998] Kinoshita, E.; Saito, M. Novel histamine measurement by HPLC analysis used to assay histidine decarboxylase inhibitory activity of shoyuflavones (1998), Biosci. Biotechnol. Biochem., 62, 1488-1491.
[Vaaler 1989] Vaaler, G.L.; Snell, E.E. Pyridoxal 5'-phosphate dependent histidine decarboxylase: overproduction, purification, biosynthesis of soluble site-directed mutant proteins, and replacement of conserved residues (1989), Biochemistry, 28, 7306-7313.
[Ohmori 1990] Ohmori, E.; Fukui, T.; Imanishi, N.; Yatsunami, K.; Ichikawa, A. Purification and characterization of L-histidine decarboxylase from mouse mastocytoma P-815 cells (1990), J. Biochem., 107, 834-839.
[Watabe 1992] Watabe, A.; Fukui, T.; Ohmori, E.; Ichikawa, A. Purification and properties of L-histidine decarboxylase from mouse stomach (1992), Biochem. Pharmacol., 43, 587-593.
[Coton 1998] Coton, E.; Rollan, G.C.; Lonvaud-Funel, A. Histidine carboxylase of Leuconostoc oenos 9204: purification, kinetic properties, cloning and nucleotide sequence of the hdc gene (1998), J. Appl. Microbiol., 84, 143-151.
[Vaaler 1982] Vaaler, G.L.; Recsei, P.A.; Fox, J.L.; Snell, E.E. Histidine decarboxylase of Lactobacillus 30a. Comparative sequence of the beta chain from wild type and mutant enzymes (1982), J. Biol. Chem., 257, 12770-12774.
[Takahashi 2003] Takahashi, H.; Kimura, B.; Yoshikawa, M.; Fujii, T. Cloning and sequencing of the histidine decarboxylase genes of gram-negative, histamine-producing bacteria and their application in detection and identification of these organisms in fish (2003), Appl. Environ. Microbiol., 69, 2568-2579.
[Hirasawa 2001] Hirasawa, N.; Murakami, A.; Ohuchi, K. Expression of 74-kDa histidine decarboxylase protein in a macrophage-like cell line RAW 264.7 and inhibition by dexamethasone (2001), Eur. J. Pharmacol., 418, 23-28.
[Ayada 2003] Ayada, K.; Oguri, S.; Yamaguchi, K.; Kumagai, K.; Endo, Y. Elevation of histidine decarboxylase activity in the stomach of mice by ulcerogenic drugs (2003), Eur. J. Pharmacol., 460, 63-69.
[Yamaguchi 2000] Yamaguchi, K.; Motegi, K.; Kurimoto, M.; Endo, Y. Induction of the activity of the histamine-forming enzyme, histidine decarboxylase, in mice by IL-18 and by IL-18 plus IL-12 (2000), Inflamm. Res., 49, 513-519.
[Safina 2002] Safina, F.; Tanaka, S.; Inagaki, M.; Tsuboi, K.; Sugimoto, Y.; Ichikawa, A. Expression of L-histidine decarboxylase in mouse male germ cells (2002), J. Biol. Chem., 277, 14211-14215.
[Schelp 2001] Schelp, E.; Worley, S.; Monzingo, A.F.; Ernst, S.; Robertus, J.D. pH-induced structural changes regulate histidine decarboxylase activity in Lactobacillus 30a (2001), J. Mol. Biol., 306, 727-732.
[Worley 2002] Worley, S.; Schelp, E.; Monzingo, A.F.; Ernst, S.; Robertus, J.D. Structure and cooperativity of a T-state mutant of histidine decarboxylase from Lactobacillus 30a (2002), Proteins Struct. Funct. Genet., 46, 321-329.
[Wagner 2004] Wagner, W.; Fogel, W.A. Mammary histidine decarboxylase vulnerability to enzyme antisense oligonucleotides: histamine and polyamine systems cross-talk (2004), Amino Acids, 26, 311-316.
[Tanaka 2004] Tanaka, S.; Deai, K.; Konomi, A.; Takahashi, K.; Yamane, H.; Sugimoto, Y.; Ichikawa, A. Expression of L-histidine decarboxylase in granules of elicited mouse polymorphonuclear leukocytes (2004), Eur. J. Immunol., 34, 1472-1482.
[Pos 2004] Pos, Z.; Müller, K.; Novalphak, I.; Buzas, E.; Solbach, W.; Falus, A.; Laskay, T. Different patterns of the L-histidine decarboxylase (HDC) gene expression in mice resistant and susceptible to experimental cutaneous leishmaniasis (2004), Inflamm. Res., 53, 38-43.
[Fogel 2005] Fogel, W.A.; Dudkowska, M.; Wagner, W.; Grzelakowska-Sztabert, B.; Manteuffel-Cymborowska, M. Ornithine and histidine decarboxylase: Activities in hypertrophic and hyperplastic mouse kidney (2005), Inflamm. Res., 54, S62-S63.
[Wauters 2004] Wauters, G.; Avesani, V.; Charlier, J.; Janssens, M.; Delmee, M. Histidine decarboxylase in Enterobacteriaceae revisited (2004), J. Clin. Microbiol., 42, 5923-5924.
[Kanki 2007] Kanki, M.; Yoda, T.; Tsukamoto, T.; Baba, E. Histidine decarboxylases and their role in accumulation of histamine in tuna and dried saury (2007), Appl. Environ. Microbiol., 73, 1467-1473.
[Shoji 2006] Shoji, N.; Yoshida, A.; Yu, Z.; Endo, Y.; Sasano, T. Lipopolysaccharide stimulates histamine-forming enzyme (histidine decarboxylase) activity in murine dental pulp and gingiva (2006), Arch. Oral Biol., 51, 856-860.
[Furuta 2006] Furuta, K.; Ichikawa, A.; Nakayama, K.; Tanaka, S. Membrane orientation of the precursor 74-kDa form of L-histidine decarboxylase (2006), Inflamm. Res., 55, 185-191.
[Deng 2007] Deng, X.; Wu, X.; Yu, Z.; Arai, I.; Sasano, T.; Sugawara, S.; Endo, Y. Inductions of histidine decarboxylase in mouse tissues following systemic antigen challenge: contributions made by mast cells, non-mast cells and IL-1 (2007), Int. Arch. Allergy Immunol., 144, 69-78.
[Furuta 2007] Furuta, K.; Nakayama, K.; Sugimoto, Y.; Ichikawa, A.; Tanaka, S. Activation of histidine decarboxylase through post-translational cleavage by caspase-9 in a mouse mastocytoma P-815 (2007), J. Biol. Chem., 282, 13438-13446.
[Okigami 2006] Okigami, H.; Ueno, H. Bioinformatic study on histidine decarboxylase (2006), J. Biol. Macromol., 6, 11-27.
[Pessler 2008] Pessler, F.; Mayer, C.T.; Jung, S.M.; Behrens, E.M.; Dai, L.; Menetski, J.P.; Schumacher, H.R. Identification of novel monosodium urate crystal regulated mRNAs by transcript profiling of dissected murine air pouch membranes (2008), Arthritis Res. Ther., 10, R64.
[Suzuki 2009] Suzuki, E.; Ninomiya, Y.; Umezawa, K. Induction of histidine decarboxylase in macrophages inhibited by the novel NF-kappaB inhibitor (-)-DHMEQ (2009), Biochem. Biophys. Res. Commun., 379, 379-383.
[Zhao 2008] Zhao, C.; Martinez, V.; Piqueras, L.; Wang, L.; Tache, Y.; Chen, D. Control of gastric acid secretion in somatostatin receptor 2 deficient mice: shift from endocrine/paracrine to neurocrine pathways (2008), Endocrinology, 149, 498-505.
[Szebeni 2008] Szebeni, A.; Prohaszka, Z.; Buzas, E.; Falus, A.; Kecskemeti, V. Effects of vaccination with heat shock proteins on streptozotocin induced diabetes in histidine decarboxylase knockout mice (2008), Inflamm. Res., 57, 178-182.
[Beghdadi 2008] Beghdadi, W.; Porcherie, A.; Schneider, B.S.; Dubayle, D.; Peronet, R.; Huerre, M.; Watanabe, T.; Ohtsu, H.; Louis, J.; Mecheri, S. Inhibition of histamine-mediated signaling confers significant protection against severe malaria in mouse models of disease (2008), J. Exp. Med., 205, 395-408.
[Leite-de-Moraes 2009] Leite-de-Moraes, M.C.; Diem, S.; Michel, M.L.; Ohtsu, H.; Thurmond, R.L.; Schneider, E.; Dy, M. Cutting edge: Histamine receptor H4 activation positively regulates in vivo IL-4 and IFN-gamma production by invariant NKT cells (2009), J. Immunol., 182, 1233-1236.
[Davis 2011] Davis, S.C.; Clark, S.; Hayes, J.R.; Green, T.L.; Gruetter, C.A. Up-regulation of histidine decarboxylase expression and histamine content in B16F10 murine melanoma cells (2011), Inflamm. Res., 60, 55-61.
[Funayama 2010] Funayama, H.; Huang, L.; Asada, Y.; Endo, Y.; Takada, H. Enhanced induction of a histamine-forming enzyme, histidine decarboxylase, in mice primed with NOD1 or NOD2 ligand in response to various Toll-like receptor agonists (2010), Innate Immun., 16, 265-272.
[Krusong 2011] Krusong, K.; Ercan-Sencicek, A.G.; Xu, M.; Ohtsu, H.; Anderson, G.M.; State, M.W.; Pittenger, C. High levels of histidine decarboxylase in the striatum of mice and rats (2011), Neurosci. Lett., 495, 110-114.
[Pino-Angeles 2010] Pino-Angeles, A.; Morreale, A.; Negri, A.; Sanchez-Jimenez, F.; Moya-Garcia, A. Substrate uptake and protein stability relationship in mammalian histidine decarboxylase (2010), Proteins, 78, 154-161.
[Ayada 2017] Ayada, K.; Tsuchiya, M.; Yoneda, H.; Yamaguchi, K.; Kumamoto, H.; Sasaki, K.; Tadano, T.; Watanabe, M.; Endo, Y. Induction of the histamine-forming enzyme histidine decarboxylase in skeletal muscles by prolonged muscular work histological demonstration and mediation by cytokines (2017), Biol. Pharm. Bull., 40, 1326-1330 .
[Bjornsdottir-Butler 2017] Bjornsdottir-Butler, K.; Bencsath, F.A.; McCarthy, S.; Benner, R.A. Heat resistance of histidine decarboxylase from Gram-negative histamine-producing bacteria in seafood (2017), J. Food Prot., 80, 1273-1279 .